Melatonin regulation of breast cancer cell invasion
Inhibition of breast cancer cell invasion by melatonin is mediated through regulation of the p38 mitogen-activated protein kinase signaling pathway. Lulu Mao, et al. Breast Cancer Res. 2010;12(6):R107-R107. PMC3046452, F7

Model of melatonin regulation of breast cancer cell invasion. Ligand-dependent activation of the membrane-associated G-protein-coupled receptor MT1 leads to coupling of Gi2 protein to MT1 receptor. As a result, the Gαi2 subunit dissociates from the Gβγ subunits and inhibits the activity of adenylcyclase (AC), and this leads to a decrease in the intracellular level of cAMP and inhibition of protein kinase A (PKA) activity. The cAMP/PKA pathway cross-talks with the p38 pathway through PKA. In response to the reduced cAMP level, activity of p38 is suppressed, and this causes further downregulation of MMP-9 expression via repression of ETS1 transcriptional activity and, potentially, downregulation of MMP-2 transcription. MMP, matrix metalloproteinase.
